A KEGG ortholog group

[Functional classification]
- KEGG Orthology (KO) > Brite Hierarchies > Protein families: signaling and cellular processes > Transporters
- Transporters > Solute carrier family (SLC) > SLC30: Zinc efflux transporter

This ortholog is solute carrier family 30 (zinc transporter), member 4.
KEGG ortholog K14691
Symbol: SLC30A4, ZNT4

[Genes in model organisms]
- Homo sapiens (human): SLC30A4
- Mus musculus (house mouse): Slc30a4
- Rattus norvegicus (rat): Slc30a4
- Danio rerio (zebrafish): slc30a4

[Cross-references]
- GO: 0005385
- TC: 2.A.4.3.3

[References]
- Palmiter RD and Huang L. Efflux and compartmentalization of zinc by members of the SLC30 family of solute carriers. Pflugers Arch 447:744-51 (2004) doi:10.1007/s00424-003-1070-7
